Possible Homo sapiens genes, matched automatically to the figure's text: SCPEP1, DICER1, ATP6AP1

Caption: A) miRNAs are generated from pre-miRNAs by Dicer, giving rise to a duplex containing the mature miRNA and a partially complementary strand, referred to as miRNA*. AntimiRs are single stranded, antisense oligonucleotides designed to inhibit miRNA function. The perfect sequence complementarity allows the antisense oligonucleotide to bind to the miRNA and interfere with miRNA function (indicated in red). Although the exact mechanism of action remains undefined, this approach has been proven to be efficacious in vivo in preventing repression by the miRNA. One class of antimiR, the antagomir, is conjugated to cholesterol to facilitate cellular uptake (1). Other approaches use the oligonucleotides employing the locked nucleic acid (LNA) phosphorothioate chemistry (2) or the widely employed 2′-O-methoxyethyl phosphorothioate (MOE) modification (3). miR mimics are short double stranded oligonucleotides in which one strand is identical to the mature miRNA sequence (guide strand) and a complimentary or partially complementary stand is complexed with the mature miRNA sequence (passenger strand). The double stranded structure is required for efficient recognition and loading of the guide strand into the RNA Induced Silencing Complex (RISC) complex, after which it can function like the endogenous miRNA to increase the level of the miRNA of interest and more potently block targeted gene expression (indicated in green). B) In addition to tools available to directly target a miRNA or reduce miRNA levels, there are several potential approaches to target a miRNA pathway. One way of interfering with miRNA function is by scavenging away the miRNA and thereby preventing it from binding its mRNA targets, called sponging. In this technique, a series of either perfectly or imperfectly paired binding sites for a specific miRNA are introduced into an expression cassette in the 3′ untranslated region of a reporter gene. The multiplexed binding sites serve as competitive inhibitors and occupy the specific native miRNA-programmed RISC complexes in the cell. The association of a miRNA with a specific mRNA target can also be perturbed using an occupier, an oligonucleotide with perfect complementarity to the miRNA target sequence in the 3′ UTR of the mRNA, which thereby masks the binding site and prevents association with the miRNA. A theoretical advantage of this approach is its specificity. Since a miRNA has multiple targets, directly inhibiting a miRNA will influence all downstream targets, which may increase the probability of off-targets effects, while target occupation can modulate the interaction of a miRNA with one specific target. A third approach to inhibit miR function involves so-called erasers, in which expression of a tandem repeat of a perfect complementary sequence of the target miR inhibits endogenous miRNA. Although ‘sponging’, ‘masking’ and ‘erasing’ provide interesting opportunities to interfere with miRNA function, to date no studies have been published that prove their in vivo efficacy.
Paper: Toward MicroRNA-Based Therapeutics for Heart Disease - the sense in antisense. Eva van Rooij, et al. Circ Res. ;103(9):919-928. PMC2725407, F2
Pathway figure: Toward MicroRNA-Based Therapeutics for Heart Disease - the sense in antisense
